Pathway figure: Circadian Clock Protein BMAL1 Acts as a Metabolic Sensor In Macrophages to Control the Production of Pro IL-1B
Paper: The Circadian Clock Protein BMAL1 Acts as a Metabolic Sensor In Macrophages to Control the Production of Pro IL-1β. George A. Timmons, et al. Front Immunol. 2021;12:700431. PMC8630747, F5
Automatic matches of the figure's words to Homo sapiens gene names (unchecked): STAT3, HIF1A, BMAL1

Caption: Schematic of immunometabolic changes in macrophages with deletion of Bmal1. Glucose metabolism is increased in macrophages with deletion of Bmal1 which potentiates expression of the pro-inflammatory cytokine IL-1β. In the absence of Bmal1 in macrophages, increased expression of the glucose transporter GLUT1 leads to increased glucose uptake and higher glycolytic pathway activity. Increased dimerization of the glycolytic enzyme PKM2 facilitates its translocation to the nucleus where it phosphorylates STAT3 to drive IL-1β expression. In the mitochondria, flux of pyruvate through pyruvate dehydrogenase (PDH) and oxygen consumption is increased alongside increased Krebs cycle flux which fuels accumulation of the intermediate succinate. Activity of the electron transport chain complex succinate dehydrogenase (SDH) is also increased in Bmal1 -/- macrophages which produces heightened levels of ROS which stabilizes HIF-1α to also promote IL-1β expression. Therefore, BMAL1 is regulating glucose metabolism in macrophages to impact upon the expression of IL-1β.
